Insulin Signaling
Organism: Homo sapiens
SIGNOR pathway: SIGNOR-INSR

In physiological conditions, insulin controls critical energy functions such as glucose and lipid metabolism. Insulin binds and activates the insulin receptor tyrosine kinase (IR), which phosphorylates and recruits different substrate adaptors.

Causal relations, from stimulus to outcome:
- TSC1 (Hamartin) is a component of TSC (complex).
  Evidence (PMID 12172553; Homo sapiens): TSC1 and TSC2 proteins form a physical and functional complex in vivo. Here, we show that TSC1-TSC2 inhibits the p70 ribosomal protein S6 kinase 1 (an activator of translation) and activates the eukaryotic initiation factor 4E binding protein 1 (4E-BP1, an inhibitor of translational initiation). These functions of TSC1-TSC2 are mediated by inhibition of the mammalian target of rapamycin (mTOR).
- INS (Insulin) [extracellular] up-regulates the activity of INSR [receptor] by binding.
  Evidence (PMID 16956584; Cricetulus griseus): Insulin binds to the alpha subunit of the insulin receptor (IR) on the cell surface.
  Evidence (PMID 2550426; Homo sapiens): Our previous studies indicated that amino acid residues 240-250 in the cysteine-rich region of the human insulin receptor alpha-subunit constitute a site in which insulin binds.
- INSR (Insulin receptor) [receptor] up-regulates the activity of PTPN1 by phosphorylation at Tyr153 (SEDIKSYyTVRQLEL), Tyr66 (LHQEDNDyINASLIK), Tyr152 (ISEDIKSyYTVRQLE).
  Evidence (PMID 11506178; in vitro): Tyrosine residues 66, 152 and/or 153 of PTP1B are phosphorylated by the activated insulin receptor and are also necessary for formation of the PTP1B:insulin receptor complex  Furthermore, tyrosine phosphorylation of PTP1B by the insulin receptor tyrosine kinase increases the catalytic activity of PTP1B
- INSR [receptor] up-regulates the activity of IRS1 by phosphorylation at Tyr896 (EPKSPGEyVNIEFGS), Tyr989 (VPSSRGDyMTMQMSC), Tyr941 (EETGTEEyMKMDLGP), Tyr612 (TLHTDDGyMPMSPGV), Tyr465 (GEEELSNyICMGGKG), Tyr632 (GRKGSGDyMPMSPKS), Tyr1229 (SSEDLSAyASISFQK).
  Evidence (PMID 12220227; Homo sapiens): Here we show that stimulation by insulin of freshly isolated primary adipocytes resulted in the expected rapid tyrosine phosphorylation of the insulin receptor, IRS-1 and IRS-3. Inhibition of PI 3-kinase enhanced the insulin-stimulated phosphorylation of IRS-1 on (i) Tyr(612) and Tyr(941) (p85 binding sites), concomitant with an increased association of the p85 subunit of PI 3-kinase; (ii) Tyr(896) (a Grb2 binding site); and (iii) Tyr(1229) (an SHP-2 binding site), although little or no binding of SHP-2 to IRS-1 was detectable under any conditions.
  Evidence (PMID 7651388; Rattus norvegicus, adipocyte): All known IRS proteins contain multiple YXXM motifs that upon phosphorylation by activated insulin receptors A previous study using phosphopeptides suggested that tyrosine-phosphorylated YXXM motifs at positions 608 and 939 in rat IRS-1 bind with high affinity to SH2 domains of p85, and motifs at positions 460 and 987 bind with lower affinity (10).
  Evidence (PMID 7651388; Cricetulus griseus, CHO cell): Therefore, during insulin stimulation irs-1 undergoes tyrosine phosphorylation, and a portion of tyrosine phosphorylated irs-1 associated with the insulin receptor. The insulin receptor substrate-1 (irs-1) is rapidly phosphorylated on several tyrosine residues by the activated insulin receptor. Insulin signals are mediated through tyrosine phosphorylation of specific proteins such as insulin receptor substrate 1 (irs-1) and shc by the activated insulin receptor (ir).
  Evidence (PMID 11416002; Rattus norvegicus): All known IRS proteins contain multiple YXXM motifs that upon phosphorylation by activated insulin re- ceptors Tyr(612) and Tyr(632) in human insulin receptor substrate-1 are important for full activation of insulin-stimulated phosphatidylinositol 3-kinase activity and translocation of GLUT4 in adipose cells
- PTPN1 (Tyrosine-protein phosphatase non-receptor type 1) down-regulates the activity of INSR [receptor] by dephosphorylation at Tyr1189 (RDIYETDyYRKGGKG), Tyr1190 (DIYETDYyRKGGKGL), Tyr1185 (FGMTRDIyETDYYRK).
  Evidence (PMID 11579209; Mus musculus, NIH-3T3 cell): Ptp1b is a protein tyrosine phosphatase that negatively regulates insulin sensitivity by dephosphorylating the insulin receptor.
  Evidence (PMID 16582879; Homo sapiens): Binding of insulin to the IR results in autophosphorylation of each beta‐subunit on at least six different tyrosines. This autophosphorylation occurs first on three tyrosines located in the activation loop of the kinase domain (Y1158, 1162 and 1163), resulting in the stabilization of the kinase in an active conformation. Termination of the signal involves inactivation of the IR by dephosphorylation of the three tyrosines of the kinase domain (Tonks, 2003). PTP1B is a protein tyrosine phosphatase located in the endoplasmic reticulum that has an important role in the dephosphorylation of these tyrosines after internalization of the IR
- IRS1 (Insulin receptor substrate 1) up-regulates the activity of PIK3CB by binding.
  Evidence (PMID 11416002; Mus musculus, NIH-3T3 cell): To examine contributions of specific YXXM motifs in human insulin receptor substrate-1 (IRS-1) to mediating the metabolic actions of insulin, we studied IRS-1 mutants containing various substitutions of Phe for Tyr. In transfected NIH-3T3(IR) cells, insulin stimulation caused a 5-fold increase in phosphatidylinositol 3-kinase (PI3K) activity coimmunoprecipitated with wild-type IRS-1
  Evidence (PMID 14623899; Mus musculus, muscle): As shown previously, IRS-1 was required for insulin-stimulated phosphorylation of Akt in 32D cells, which is consistent with the binding and activation of PI3K by IRS-1 during insulin stimulation
- IRS1 up-regulates the activity of GRB2 by binding.
  Evidence (PMID 11259577; Homo sapiens, brown adipose tissue): Association ofinsulinreceptor substrate 1 (irs-1) y895 with grb-2 mediates theinsulinsignaling involved in irs-1-deficient brown adipocyte mitogenesis.
- PIK3CB (Phosphatidylinositol 4,5-bisphosphate 3-kinase catalytic subunit beta isoform) up-regulates the quantity of PIP3 (small molecule) [receptor] by chemical modification.
  Evidence (PMID 21779497; Homo sapiens): The activation of pi3k results in the generation of the second messenger, phosphatidylinositol 3,4,5-triphosphate (pip3) from phosphatidylinositol 4,5-bisphosphate (pip2). In vivo, class i pi3ks primarily generate phosphatidylinositol-3,4,5-trisphosphate (pip3) from phosphatidylinositol- 4,5-bisphosphate (pi-4,5-p2)
- GRB2 (Growth factor receptor-bound protein 2) up-regulates the activity of SOS1 by relocalization.
  Evidence (PMID 23452850; Mus musculus, embryonic cell line; GRB2 associated guanine nucleotide exchange factor Sos activates Ras through the exchange of GDP for GTP): Interaction domains of sos1/grb2 are finely tuned for cooperative control of embryonic stem cell fate.
  Evidence (PMID 8479541; Homo sapiens; GRB2 associated guanine nucleotide exchange factor Sos activates Ras through the exchange of GDP for GTP): Furthermore, our results indicate that the interaction domains of sos1 and grb2 have evolved so as to bind ligands not with maximal strength but with specificities and affinities that maintain cooperativity. Grb2 binds and activates sos, which then activates ras, and this activates p110 independently of p85.
- PIP3 (small molecule) [receptor] up-regulates the activity of PDPK1 by relocalization.
  Evidence (PMID 21798082; Homo sapiens): Pip3 acts in turn as a docking site for two kinases, phosphoinositide-dependent kinase 1 (PDK1) and AKT, and the subsequent phosphorylation of AKT at serine 308 by PDK1, leading to AKT activation.
  Evidence (PMID 9637919; Chlorocebus aethiops): In response to PDGF, binding of ptdlns (3,4,5)p3 and/or ptdlns(3,4)p2 to the PH domain of PDK-1 causes its translocation to the plasma membrane where it co-localises with PKB, significantly contributing to the scale of PKB activation.
- PIP3 (small molecule) [receptor] up-regulates the activity of PDPK1 by chemical activation.
  Evidence (PMID 9094314; in vitro): We tested the kinase in the presence of several inositol phospholipids and found that only low micromolar concentrations of the D enantiomers of either phosphatidylinositol 3,4,5-triphosphate (PtdIns(3,4,5)P3) or PtdIns(3,4)P2 were effective in potently activating the kinase, which has been named PtdIns(3,4,5)P3-dependent protein kinase-1 (PDK1)
- SOS1 (Son of sevenless homolog 1) up-regulates the activity of HRAS as a guanine nucleotide exchange factor.
  Evidence (PMID 23132018; Homo sapiens): The enhancement of H-Ras GTP levels induced by oncogenic K-Ras was abrogated when the expression of endogenous Sos was suppressed, implicating Sos as an essential intermediate in the cross talk between oncogenic K-Ras and WT H-Ras.
- PDPK1 (3-phosphoinositide-dependent protein kinase 1) up-regulates SGK1 by phosphorylation at Thr256 (EHNSTTStFCGTPEY).
  Evidence (PMID 10191262; Homo sapiens, HEK-293 cell): This is followed by the ptdins(3,4,5)p3-independent phosphorylation at thr256 that activates sgk, and is catalysed by pdk1
  Evidence (PMID 12387817; Chlorocebus aethiops): Thus, it was suggested that NHERF2 mediates the activation and phosphorylation of SGK1 by PDK1 through its first PDZ domain and PIF motif, as a novel SGK1 activation mechanism.
  Evidence (PMID 15209375; Homo sapiens): Here, we review recent biochemical, genetic and structural studies on the 3-phosphoinositide-dependent protein kinase-1 (pdk1), which phosphorylates and activates the agc kinase members regulated by pi 3-kinase. We also discuss whether inhibitors of pdk1 might have chemotherapeutic potential in the treatment of cancers in which the pdk1-regulated agc kinases are constitutively activated.
- PDPK1 up-regulates the activity of AKT (protein family) by phosphorylation at Thr308 (KDGATMKtFCGTPEY).
  Evidence (PMID 15743829; Homo sapiens): 3-phosphoinositide-dependent kinase 1 (PDK1) phosphorylates the activation loop of a number of protein serine/threonine kinases of the AGC kinase superfamily, including protein kinase B (PKB; also called Akt),
  Evidence (PMID 9512493; Homo sapiens, muscle, skeletal muscle, myotube): The activation of PKBbeta and PKBamma by PDK11 was accompanied by the phosphorylation of the residues equivalent to Thr308 in PKBalpha, namely Thr309 (PKBbeta) and Thr305 (PKBgamma)
  Evidence (PMID 10226025; Rattus norvegicus, brain): Protein kinase B (PKB) is activated by phosphorylation of Thr308 and of Ser473. Thr308 is phosphorylated by the 3-phosphoinositide-dependent protein kinase-1 (PDK1) but the identity of the kinase that phosphorylates Ser473 (provisionally termed PDK2) is unknown.
- PDPK1 up-regulates the activity of SGK1 by phosphorylation at Thr256 (EHNSTTStFCGTPEY), Ser422 (AEAFLGFsYAPPTDS).
  Evidence (PMID 10191262; in vitro): PDK1 activates SGK in vitro by phosphorylating Thr256.
  Evidence (PMID 10191262; in vitro): The activation of SGK by PDK1 in vitro is unaffected by PtdIns(3,4,5)P3, abolished by the mutation of Ser422 to Ala, and greatly potentiated by mutation of Ser422 to Asp
- HRAS (GTPase HRas) up-regulates RAF1 by binding.
  Evidence (PMID 9020159; Homo sapiens): We have examined whether the other two members of the Raf family, A-Raf and B-Raf, are regulated in a similar way to Raf-1. A-Raf behaves like Raf-1, being weakly activated by oncogenic Ras more strongly activated by oncogenic Src, and these signals synergize to give maximal activation. B-Raf by contrast is strongly activated by oncogenic Ras alone and is not activated by oncogenic Src.
  Evidence (PMID 21779497; Homo sapiens): The first RAS effector pathway to be identified was the RAF-MEK-ERK pathway. This pathway is an essential, shared element of mitogenic signaling involving tyrosine kinase receptors, leading to a wide range of cellular responses, including growth, differentiation, inflammation, and apoptosis.23 The RAF family of proteins (Raf-1, A-Raf, and B-Raf) is serine/threonine kinases that bind to the effector region of RAS-GTP, thus inducing translocation of the protein to the plasma membrane.
- SGK1 (Serine/threonine-protein kinase Sgk1) down-regulates the activity of FOXO3 [nuclear factor] by phosphorylation at Thr32 (QSRPRSCtWPLQRPE), Ser253 (APRRRAVsMDNSNKY), Ser315 (DFRSRTNsNASTVSG).
  Evidence (PMID 11154281; Homo sapiens): Protein kinase SGK mediates survival signals by phosphorylating the forkhead transcription factor FKHRL1 (FOXO3a) However, SGK and Akt display differences with respect to the efficacy with which they phosphorylate the three regulatory sites on FKHRL1. While both kinases can phosphorylate Thr-32, SGK displays a marked preference for Ser-315 whereas Akt favors Ser-253. These findings suggest that SGK and Akt may coordinately regulate the function of FKHRL1 by phosphorylating this transcription factor at distinct sites. The efficient phosphorylation of these three sites on FKHRL1 by SGK and Akt appears to be critical to the ability of growth factors to suppress FKHRL1-dependent transcription, thereby preventing FKHRL1 from inducing cell cycle arrest and apoptosis.
  Evidence (PMID 11154281; Homo sapiens): We show here that sgk1, like akt, promotes cell survival and that it does so in part by phosphorylating and inactivating fkhrl1. However, sgk and akt display differences with respect to the efficacy with which they phosphorylate the three regulatory sites on fkhrl1. While both kinases can phosphorylate thr-32, sgk displays a marked preference for ser-315 whereas akt favors ser-253.
- RAF1 (RAF proto-oncogene serine/threonine-protein kinase) up-regulates MEK1/2 (protein family) by phosphorylation.
  Evidence (PMID 11018021; Homo sapiens; Catalyzes the concomitant phosphorylation of a threonine and a tyrosine residue in a Thr-Glu-Tyr sequence located in MAP kinases.): The best characterized Raf substrates are MEK1 and MEK2. The activation of MEK1/2 by Raf is required to mediate many of the cellular responses to Raf activation, suggesting that MEK1/2 are the dominant Raf effector proteins.
- AKT (protein family: AKT1, AKT2, AKT3) down-regulates RAF1 by phosphorylation at Ser259 (SQRQRSTsTPNVHMV).
  Evidence (PMID 16854453; Homo sapiens, breast cancer cell, prostate gland cancer cell): Akt and protein kinase a (pka) phosphorylate s259 on raf-1 and inhibit its activity.
  Evidence (PMID 14967450; Homo sapiens): Akt negatively regulates the raf and gsk-3 kinases and the cell cycle regulatory transcription factor fkhr.
- AKT (protein family) destabilizes FOXO3 [nuclear factor] by phosphorylation at Ser315 (DFRSRTNsNASTVSG), Thr32 (QSRPRSCtWPLQRPE), Ser253 (APRRRAVsMDNSNKY).
  Evidence (PMID 19951971): AKT phosphorylates FOXO3a at three conserved sites (Thr32, Ser253 and Ser315), therefore creating binding sites for the 14-3-3 chaperone proteins and leading to the active export of FOXO3a to the cytoplasm where it is targeted for proteasomal degradation.
- AKT (protein family) down-regulates the activity of GSK3B by phosphorylation at Ser9 (SGRPRTTsFAESCKP).
  Evidence (PMID 23552696; Homo sapiens): Active AKT, a common mediator of cell survival signals induced by radiation through multiple intracellular signaling pathways,11, 12 suppresses apoptosis. AKT positively regulates cyclin D1 expression through inactivation of glycogen synthase kinase 3_ (GSK3_). The AKT-mediated phosphorylation of glycogen synthase kinase 3_ on serine9 decreases its kinase activity for Thr286 of cyclin D1, which inhibits the nuclear export and the cytoplasmic proteasomal degradation of cyclin D1
- AKT (protein family) down-regulates the activity of TSC (complex) by phosphorylation.
  Evidence (PMID 19593385; Mus musculus, 3T3-L1 cell): In examining the requirements for different Akt-mediated phosphorylation sites on TSC2, we find that only TSC2 mutants lacking all five previously identified Akt sites fully block insulin-stimulated mTORC1 signaling in reconstituted Tsc2 null cells, and this mutant also inhibits adipogenesis
- GSK3B (Glycogen synthase kinase-3 beta) down-regulates the activity of GYS1 by phosphorylation at Ser641 (YRYPRPAsVPPSPSL), Ser645 (RPASVPPsPSLSRHS), Ser649 (VPPSPSLsRHSSPHQ), Ser653 (PSLSRHSsPHQSEDE).
  Evidence (PMID 11427888): Glycogen synthase has multiple serines (residues 640, 644, 648 and 652) separated by three residues, and those Ser residues are phosphorylated sequentially by GSK3 from the C-terminal end after Ser 656 has been phosphorylated by casein kinase II.
  Evidence (PMID 14593110; Homo sapiens, muscle, skeletal muscle): Glycogen synthase kinase-3 (gsk-3) phosphorylates four serine residues in the cooh terminus of glycogen synthase. Phosphorylation of one of these residues, ser640 (site 3a), causes strong inactivation of glycogen synthase
- GSK3B destabilizes SREBF1 [nuclear factor] by phosphorylation at Thr426 (TEVEDTLtPPPSDAG), Ser430 (DTLTPPPsDAGSPFQ), Ser434 (PPPSDAGsPFQSSPL).
  Evidence (PMID 16825193; Homo sapiens, HeLa cell): The transcription factor SREBP1 is degraded by the ubiquitin-proteasome system following phosphorylation of Thr426 and Ser430 in its phosphodegron. We now demonstrate that the glycogen synthase kinase (GSK)-3beta-dependent phosphorylation of these residues in SREBP1 is enhanced in response to specific DNA binding
  Evidence (PMID 19126544; Homo sapiens, HEK-293 cell): Importantly, we demonstrate that the mature form of endogenous SREBP1 is phosphorylated on Ser-434. Glycogen synthase kinase-3 phosphorylates Ser-434, and the phosphorylation of this residue is attenuated in response to insulin signaling. Interestingly, phosphorylation of Ser-434 promotes the glycogen synthase kinase-3-dependent phosphorylation of Thr-426 and Ser-430 and destabilizes SREBP1.
- GSK3B down-regulates the activity of JUN [nuclear factor] by phosphorylation at Thr239 (VPEMPGEtPPLSPID), Ser249 (LSPIDMEsQERIKAE), Ser243 (PGETPPLsPIDMESQ).
  Evidence (PMID 16023596; Homo sapiens, HEK-293 cell): The c-jun and c-myc oncogenic transcription factors are highly unstable proteins due to polyubiquitination. Similar to c-myc, we report here that phosphorylation of c-jun by gsk3 creates a high-affinity binding site for the e3 ligase fbw7, which targets c-jun for polyubiquitination and proteasomal degradation similar to c-myc, we report here that phosphorylation of c-jun by gsk3 creates a high-affinity binding site for the e3 ligase fbw7, which targets c-jun for polyubiquitination and proteasomal degradation.Phosphorylation of Thr-239 and Ser-243 is required for Fbw7-mediated c-Jun disappearance
  Evidence (PMID 1846781; in vitro): Phosphorylation of recombinant human c-jun proteins in vitro by gsk-3 decreases their dna-binding activity.
- GSK3B down-regulates the activity of PTEN by phosphorylation at Thr366 (ASSSTSVtPDVSDNE).
  Evidence (PMID 16107342; Homo sapiens): Gsk3beta Phosphorylates pten at thr-366 in intact cells phosphorylation of pten at thr-366 reduces the activity of pten in cells
- GSK3B down-regulates the quantity of PDX1 [nuclear factor] by phosphorylation at Ser61 (LGALEQGsPPDISPY).
  Evidence (PMID 16407209; Mus musculus, pancreatic beta cell, MIN-6 cell): Here we show that a minor portion of IPF1/PDX1 is phosphorylated on serine 61 and/or serine 66 in pancreatic beta-cells. This phosphorylated form of IPF1/PDX1 preferentially accumulates following proteasome inhibition, an effect that is prevented by inhibition of glycogen synthase kinase 3 (GSK3) activity.
- TSC (complex: TSC2, TSC1) down-regulates the activity of RHEB as a GTPase-activating protein.
  Evidence (PMID 15340059; Homo sapiens): Tsc2 functions as a gap to inhibit rheb activity. Tsc2 displays gap (gtpase-activating protein) activity specifically towards the small g protein rheb and inhibits its ability to stimulate the mtor signaling pathway. It has recently been shown that tsc2 has gtpase-activating protein (gap) activity towards the ras family small gtpase rheb (ras homolog enriched in brain), and tsc1/2 antagonizes the mtor signaling pathway via stimulation of gtp hydrolysis of rheb.
- MEK1/2 (protein family: MAP2K2, MAP2K1) up-regulates ERK1/2 (protein family) by phosphorylation.
  Evidence (PMID 11971971; Homo sapiens): Mapk1 is phosphorylated by map2k1/mek1 and map2k2/mek2 on thr-185 and tyr-187 in response to external stimuli like insulin or ngf. Both phosphorylations are required for activity.
- FOXO3 (Forkhead box protein O3) [nuclear factor] up-regulates the quantity of TSC1 by transcriptional regulation.
  Evidence (PMID 20371605; Mus musculus): FoxO3a binds to and transactivates the TSC1 promoter, indicating a key role for FoxO3a in regulating TSC1 expression. Together, these data demonstrate that FoxO3a regulates glycolysis downstream of Akt through transcriptional control of Tsc1
- GYS1 (Glycogen [starch] synthase, muscle) up-regulates Glycogen_synthesis (phenotype) (indirect).
  Evidence (PMID 14593110; Chlorocebus aethiops, COS cell): Glycogen synthase, a key enzyme in the regulation of glycogen synthesis by insulin, is controlled by multisite phosphorylation.
- PTEN (Phosphatidylinositol 3,4,5-trisphosphate 3-phosphatase and dual-specificity protein phosphatase PTEN) down-regulates the quantity of PIP3 (small molecule) [receptor] by chemical modification.
  Evidence (PMID 11875759; Homo sapiens): PTEN dephosphorylates PI3P, lowering its cellular levels and resulting in the down-regulation of AKT.
- RHEB (GTP-binding protein Rheb) up-regulates the activity of mTORC1 (complex).
  Evidence (PMID 19222999; Homo sapiens): Recent studies document that Rheb activates mTORC1 via direct, GTP-dependent interaction with the peptidyl-prolyl-cis/trans-isomerase FKBP38, which is proposed to act as an inhibitor of mTORC1.
  Evidence (PMID 19299511; Mus musculus, 3T3-L1 cell): These results suggest that Rheb induces alteration in the binding of 4E-BP1 with mTORC1 to regulate mTORC1 activation.
- ERK1/2 (protein family: MAPK3, MAPK1) down-regulates RAF1 by phosphorylation at Ser301 (SSSPNNLsPTGWSQP).
  Evidence (PMID 16407412; Homo sapiens): Using mass spectrometry, we identified raf-1 phosphorylation on three sp motif sites: s289/s296/s301. These sites were phosphorylated by extracellular signal-regulated kinase (erk)-1 in vitro, and their phosphorylation in vivo was dependent on endogenous erk activity. Functionally, erk-1 expression sustains raf-1 activation in a manner dependent on raf-1 phosphorylation on the identified sites, and s289/296/301a substitution markedly decreases the in vivo activity of raf-1 s259a.
  Evidence (PMID 9922370; Homo sapiens): Mapkerk1/2 is also able to phopshorylate the egf receptor, the ras exchange factor sos, mkkkraf1, and mkkmek1. The phosphorylation of each of these proteins by mapkerk1/2 is believed to reduce their catalytic activity
- ERK1/2 (protein family) up-regulates SREBF1 [nuclear factor] by phosphorylation at Ser117 (YPSMPAFsPGPGIKE).
  Evidence (PMID 10915800; Homo sapiens): Map kinases erk1/2 phosphorylate sterol regulatory element-binding protein (srebp)-1a at serine 117 in vitro. mutation of serine 117 to alanine abolished erk2-mediated phosphorylation in vitro and the map kinase-related transcriptional activation of srebp-1a by insulin and platelet-derived growth factor in vivo.
- JUN (Transcription factor Jun) [nuclear factor] up-regulates Proliferation (phenotype) (indirect).
  Evidence (PMID 9878062; Homo sapiens): Functional data suggest that c-Jun is not merely a target for activation by many of the extracellular stimuli, but that it plays a role in mediating the cellular response. In the case of growth control, three lines of evidence suggest that the transcription factor AP-1, which is composed of Fos–Jun and Jun–Jun dimers, mediates cell proliferation in response to external growth signals in the form of peptide growth factors.
- SREBF1 (Sterol regulatory element-binding protein 1) [nuclear factor] up-regulates Lipogenesis (phenotype) (indirect).
  Evidence (PMID 15589694; Mus musculus): In vivo studies using transgenic and knockout mice suggest that SREBP-1c is involved in FA synthesis and insulin induced glucose metabolism (particularly in lipogenesis),
- PDX1 (Pancreas/duodenum homeobox protein 1) [nuclear factor] increases the expression of INS [extracellular] by transcriptional regulation.
  Evidence (PMID 11309388; Mus musculus): In conclusion, Pdx1 confers the expression of pancreatic β-cell-specific genes, such as genes encoding insulin, islet amyloid polypeptide, Glut2, and Nkx6.1.
- mTORC1 (complex: MTOR, RPTOR, DEPTOR, AKT1S1, MLST8) up-regulates Proliferation (phenotype) (indirect).
  Evidence (PMID 20508131; Homo sapiens, HEK-293 cell): The mammalian target of rapamycin complex 1 (mTORC1) integrates mitogen and nutrient signals to control cell proliferation and cell size.
- mTORC1 (complex) down-regulates the activity of EIF4EBP1 by phosphorylation at Thr37 (PPGDYSTtPGGTLFS), Thr70 (RNSPVTKtPPRDLPT), Thr46 (GGTLFSTtPGGTRII), Ser65 (FLMECRNsPVTKTPP), Thr45 (PGGTLFStTPGGTRI), Thr36 (LPPGDYStTPGGTLF).
  Evidence (PMID 12747827; Homo sapiens): Phosphorylated on serine and threonine residues in response to insulin, egf and pdgf. Phosphorylation at thr-37, thr-46, ser-65 and thr-70, corresponding to the hyperphosphorylated form, is regulated by mtorc1 and abolishes binding to eif4e.
  Evidence (PMID 17510057; Cricetulus griseus): In response to insulin and nutrients, mTORC1, consisting of mTOR, raptor (regulatory-associated protein of mTOR), and mLST8, is activated and phosphorylates eukaryotic initiation factor 4E-binding protein (4EBP) and p70 S6 kinase to promote protein synthesis and cell size.
  Evidence (PMID 10942774; Homo sapiens, HEK-293 cell): Mammalian target of rapamycin-dependent phosphorylation of phas-i in four (s/t)p sites detected by phospho-specific antibodies.
  Evidence (PMID 12747827; Homo sapiens, HEK-293 cell): Our data demonstrate that the TOS motif functions as a docking site for the mTOR/raptor complex, which is required for multisite phosphorylation of 4E-BP1, eIF4E release from 4E-BP1, and cell growth.
  Evidence (PMID 23486913; Homo sapiens): These results indicate that arg, leu, and gln act coordinately to stimulate proliferation of ptr cells through activation of the mtor-rps6k-rps6-eif4ebp1 signal transduction pathway. Specifically as part of mtorc1, mtor directly phosphorylates the ribosomal protein s6 kinases (s6k1 and s6k2) and the eukaryotic initiation factor 4e (eif4e)-binding proteins (4e-bp1 and 4e-bp2), both of which control specific steps in the initiation of cap-dependent translation
  Evidence (PMID 20670887; Mus musculus, MEF cell): Specifically as part of mTORC1, mTOR directly phosphorylates the ribosomal protein S6 kinases (S6K1 and S6K2) and the eukaryotic initiation factor 4E (eIF4E)-binding proteins (4E-BP1 and 4E-BP2)phosphorylation of the 4E-BPs leads to their inhibition and release from eIF4E at the 5_ cap of mRNAs
  Evidence (PMID 9465032; Homo sapiens): Mtorc1 promotes protein synthesis by phosphorylating the eukaryotic initiation factor 4e (eif4e)- binding protein 1 (4e-bp1) and the p70 ribosomal s6 kinase 1 (s6k1). Raft1 phosphorylation of 4e-bp1 on thr-36 and thr-45 blocks its association with the cap-binding protein, eif-4e,in vitro. in response to insulin and nutrients, mtorc1, consisting of mtor, raptor (regulatory-associated protein of mtor), and mlst8, is activated and phosphorylates eukaryotic initiation factor 4e-binding protein (4ebp) and p70 s6 kinase to promote protein synthesis and cell size.
- mTORC1 (complex) up-regulates RPS6KB1 by phosphorylation at Thr412 (NQVFLGFtYVAPSVL).
  Evidence (PMID 15809305; Homo sapiens): Mtorc1 promotes protein synthesis by phosphorylating the eukaryotic initiation factor 4e (eif4e)- binding protein 1 (4e-bp1) and the p70 ribosomal s6 kinase 1 (s6k1). In vitro activation of p70alfa by mtor-catalyzed phosphorylation involving p70alfa thr-412. Mtor-catalyzed p70alfa phosphorylation in vitro is accompanied by a substantial restoration in p70alfa kinase activity toward its physiologic substrate, the 40 s ribosomal protein s6. In response to insulin and nutrients, mtorc1, consisting of mtor, raptor (regulatory-associated protein of mtor), and mlst8, is activated and phosphorylates eukaryotic initiation factor 4e-binding protein (4ebp) and p70 s6 kinase to promote protein synthesis and cell size.
  Evidence (PMID 17510057; Homo sapiens): Mtorc1 promotes protein synthesis by phosphorylating the eukaryotic initiation factor 4e (eif4e)- binding protein 1 (4e-bp1) and the p70 ribosomal s6 kinase 1 (s6k1). In vitro activation of p70alfa by mtor-catalyzed phosphorylation involving p70alfa thr-412. Mtor-catalyzed p70alfa phosphorylation in vitro is accompanied by a substantial restoration in p70alfa kinase activity toward its physiologic substrate, the 40 s ribosomal protein s6. in response to insulin and nutrients, mtorc1, consisting of mtor, raptor (regulatory-associated protein of mtor), and mlst8, is activated and phosphorylates eukaryotic initiation factor 4e-binding protein (4ebp) and p70 s6 kinase to promote protein synthesis and cell size.
- RPS6KB1 (Ribosomal protein S6 kinase beta-1) down-regulates the activity of IRS1 by phosphorylation at Ser270 (EFRPRSKsQSSSNCS), Ser527 (RFRKRTHsAGTSPTI), Ser636 (SGDYMPMsPKSVSAP), Ser1101 (GCRRRHSsETFSSTP).
  Evidence (PMID 9312143; Homo sapiens, ovary, myotube, brain): Turnover of the active fraction of irs1 involves raptor-mtor- and s6k1-dependent serine phosphorylation in cell culture models of tuberous sclerosiss6k1 phosphorylates irs1 in vitro on multiple residues showing strong preference for rxrxxs/t over s/t,p sites.
  Evidence (PMID 16914728; Homo sapiens, HEK-293 cell): Turnover of the active fraction of irs1 involves raptor-mtor- and s6k1-dependent serine phosphorylation in cell culture models of tuberous sclerosiss6k1 phosphorylates irs1 in vitro on multiple residues showing strong preference for rxrxxs/t over s/t,p sites.
  Evidence (PMID 15306821; Mus musculus): Nevertheless, s6k1-deficient mice remain sensitive to insulin owing to the apparent loss of a negative feedback loop from s6k1 to insulin receptor substrate 1 (irs1), which blunts s307 and s636/s639 phosphorylation; thus under conditions of nutrient satiation s6k1 negatively regulatesinsulin.
  Evidence (PMID 15306821; Mus musculus): Nevertheless, s6k1-deficient mice remain sensitive to insulin owing to the apparent loss of a negative feedback loop from s6k1 to insulin receptor substrate 1 (irs1), which blunts s307 and s636/s639 phosphorylation; thus under conditions of nutrient satiation s6k1 negatively regulates insulin.
- EIF4EBP1 (Eukaryotic translation initiation factor 4E-binding protein 1) down-regulates the activity of EIF4E by binding.
  Evidence (PMID 23584478; Homo sapiens): The rate-limiting factor for translation is eukaryotic translation initiation factor 4E (eIF4E), which is negatively regulated by eIF4E-binding protein 1 (4E-BP1).
- EIF4E (Eukaryotic translation initiation factor 4E) up-regulates Protein_synthesis (phenotype) (indirect).
  Evidence (PMID 15094766; Homo sapiens): A key player in the regulation of translation is the mRNA 5' cap-binding protein eIF4E, which is the rate-limiting member of the eIF4F complex

Genes: AKT1, AKT1S1, AKT2, AKT3, DEPTOR, EIF4E, EIF4EBP1, FOXO3, GRB2, GSK3B, GYS1, HRAS, INS, INSR, IRS1, JUN, MAP2K1, MAP2K2, MAPK1, MAPK3, MLST8, MTOR, PDPK1, PDX1, PIK3CB, PTEN, PTPN1, RAF1, RHEB, RPS6KB1, RPTOR, SGK1, SOS1, SREBF1, TSC1, TSC2